Caption: A potential therapeutic strategy for the targeting L5/LDL(−) and LOX-1 pathway in patients with AIRDs. Major therapeutic strategies include modifications of the traditional CVD risk factors; control of AIRD activity; and the use of lipid-lowering agents, cytokine-targeting agents, and LOX-1-targeting therapy. CVD: cardiovascular disease; LDL: low-density lipoprotein; HCQ: hydroxychloroquine; DMARDs: disease-modifying anti-rheumatic drugs; PCSK9: proprotein convertase subtilisin/kexin type 9; miRNA: microRNA; NF-kB: nuclear factor-kB; IL-1β: interleukin 1β.
Paper: Autoimmune Rheumatic Diseases: An Update on the Role of Atherogenic Electronegative LDL and Potential Therapeutic Strategies. Der-Yuan Chen, et al. J Clin Med. 2021 May;10(9):1992. PMC8124242, F2
Pathway figure: Autoimmune Rheumatic Diseases: An Update on the Role of Atherogenic Electronegative LDL and Potential Therapeutic Strategies
